Metabogenic and nutriceutical supplements to promote bioenergetical potential and moderate muscle wasting in DMD
Metabogenic and Nutriceutical Approaches to Address Energy Dysregulation and Skeletal Muscle Wasting in Duchenne Muscular Dystrophy. Emma Rybalka, et al. Nutrients. 2015 Dec;7(12):9734-9767. PMC4690050, Figure 3

Metabogenic and nutriceutical supplements to promote bioenergetical potential and moderate muscle wasting in DMD. Dystrophin-deficient muscle is characterised by the inability to produce sufficient ATP to buffer increased (Ca2+), limit degeneration and to fuel regeneration. Addition of ATP precursors (amino acids, ASA, creatine and ribose) would expand the potential energy pool and subsequently increase ATP production through stimulation of the various metabolic pathways. An additional benefit of AAs would be to augment muscle protein synthesis and inhibit macroautophagy via direct stimulation of mTOR. Limiting the loss of adenine nucleotides via allopurinol would further expand the potential energy pool and mitigate the need for energy-consuming de novo ATP synthesis. Buffering of ROS-mediated (CoQ10/Idebenone, polyphenols and taurine) and Ca2+-induced muscle damage (creatine and taurine) and stimulation of mitochondrial biogenesis (polyphenols) would limit energy expenditure on regeneration and augment bioenergetical expansion of dystrophic skeletal muscle. Figure abbreviations: ADP—adenosine diphosphate; AMP—adenosine monophoshate; AMPK—adenosine monophophate activated protein kinase; ASA—adenylosuccinic acid; ATP—adenosinie triphosphate; Ca2+—calcium; CK—creatine kinase; Cr—creatine; Mi-CK—mitochondrial creatine kinase; mTOR—mammalian target of rapamycin; PCr—phosphocreatine; PGC-1α—peroxisome proliferator-activated receptor gamma coactivator 1 alpha; Pi—inorganic phosphate; PNC—purine nucleotide cycle; PNS—purine nucleotide salvage pathway; ROS—reactive oxygen species; TCA—tricarboxylic acid.
